Caption: An efferent vagus nerve can inhibit inflammation through the activation of splenic nerve (A) by a neuroimmune pathway constituted by alpha-7 nicotinic acetylcholine receptor (α7nAChR)-expressing mesenteric ganglia (B) and splenic acetylcholine-producing T lymphocytes. Afferent vagal signaling, sympathetic C1 neurons (G) and cortical stimulation (H) can prevent local joint inflammation by a mechanism dependent on activation of LC (F) followed by stimulation of splanchnic nerve (E) or synovial sympathetic innervations (C & D). An articular non-neural cholinergic system improves local inflammation by a mechanism dependent on a7nAchR expressed in macrophage/fibroblast (C) while a neural adrenergic system inhibits local inflammation by direct (β-adrenoceptors) or indirect (IL-10-producing B lymphocytes) mechanisms (D). A recent hypothesis suggests that non-neural acetylcholine can be produced by peripheral T-cells that migrate to organs (e.g., spleen) after vagal stimulation (I). LC: Locus coeruleus.
Paper: From neuroimunomodulation to bioelectronic treatment of rheumatoid arthritis. Alexandre Kanashiro, et al. Bioelectron Med (Lond). 2018 May;1(2):151-165. PMC6366640, F1
Pathway figure: Description of neuroimmune circuits with potential therapeutic use in the treatment of arthritis
